UBB (ubiquitin B)
Signalling relations curated in SPIKE. Organism: Homo sapiens.

Downstream: UBB regulates (effect not stated) UBA1. Extracted automatically from Kegg XML filespath:hsa05020
Interacts with: IKBKG (IP) [PMID 16189514]; SYK (IP) [PMID 16189514]; PRKN (IP) [PMID 16189514]; RNF11 (IP) [PMID 16189514]; TRAF6 (IP) [PMID 16189514]; MYBL2 (IP) [PMID 16189514]; DAZAP2 (IP) [PMID 16713569]